Chlorpyrifos
Diaphorina citri, Comparative Toxicogenomics Database, MeSH D004390

Chlorpyrifos results in increased expression of mRNA:
- GSTE1 (PMID 28971568)
